L-phenylalanine biosynthesis II

Source: MetaCyc pathway diagram

Processes:
1. chorismate <=> prephenate
   catalysed by: PheA (inhibited by prephenate, phe, citrate, 2,4,6-trinitrobenzene sulfonate, (S)-2-hydroxyglutarate); chorismate mutase [chloroplast] (needs or is activated by trp [chloroplast]) (inhibited by phe [chloroplast], tyr [chloroplast]); AroA (inhibited by prephenate); chorismate mutase; AroH (inhibited by prephenate); TyrA (inhibited by prephenate, tyr)
2. prephenate + glu => 2-oxoglutarate + L-arogenate
   catalysed by: prephenate aminotransferase
3. H+ + L-arogenate => phe + CO2 + H2O
   catalysed by: arogenate dehydratase (needs or is activated by tyr) (inhibited by Cu2+, Co2+, phe, Zn2+); arogenate dehydratase [chloroplast] (needs or is activated by tyr [chloroplast]) (inhibited by phe [chloroplast]); arogenate dehydratase (needs or is activated by tyr) (inhibited by phe); PheC

Identifier: PWY-3462
